FadR regulon
Shewanella oneidensis MR-1, RegPrecise 3

Biological process: Fatty acid degradation
Effector: Palmitoyl-CoA; Oleoyl-CoA
Regulator family: GntR/Others
Regulator locus tag: SO_2885
Regulog: FadR - Shewanellaceae
Regulator type: Transcription factor
Regulation mode: repressor (activator)
Size: 7 genes in 6 operons
Method: comparative genomics reconstruction; positions are relative to the first gene's start codon

Regulated operons:
- SO4716. Site: AACTGGCCAGACCTGTT at -92 (score 5.3). Genes: SO4716 (SO_4716): Acetyltransferase, GNAT family.
- fadI-fadJ. Site: TAATGGTCAGACCTGTT at -109 (score 5.2). Genes: fadI (SO_3089): FadI component of anaerobic fatty acid oxidation complex; fadJ (SO_3088): FadJ component of anaerobic fatty acid oxidation complex.
- fadL. Sites: ATCTGGCCAGACCATTC at -196 (score 4.8); ATCTGGTCGGACTTGTT at -125 (score 5.1). Genes: fadL (SO_3099): Long-chain fatty acid transport protein.
- SO0572. Site: ATCTGGACTGACCAGTA at -29 (score 4.7). Genes: SO0572: Enoyl-CoA hydratase (EC 4.2.1.17).
- fadR. Site: CTCTGGTATGATCAGTG at -54 (score 3.4). Genes: fadR (SO2885): Transcriptional regulator for fatty acid degradation FadR, GntR family.
- fadE. Site: CACAGGTCTGACCACAA at -94 (score 4.2). Genes: fadE (SO2536): Acyl-CoA dehydrogenase, short-chain specific (EC 1.3.99.2).
